CACNA2D3: innate immunity interactions
Curated in InnateDB. Organism: Homo sapiens.

CACNA2D3 interacts with CREB1 (physical association; CACNA2D3 dna). chromatin immunoprecipitation array, lymphocyte, chronic myeloid leukemia cell line, PMID 18160048
LYL1 interacts with CACNA2D3 (physical association; CACNA2D3 dna). chromatin immunoprecipitation array, lymphocyte, chronic myeloid leukemia cell line, PMID 18160048